Enzyme class EC 1.12.1.-: Oxidoreductases > Acting on hydrogen as donors > With NAD(+) or NADP(+) as acceptor

Members:

- EC 1.12.1.1: Transferred entry: 1.12.7.2 (ferredoxin hydrogenase)
- EC 1.12.1.2: hydrogen dehydrogenase. H2 + NAD(+) = NADH + H(+)
- EC 1.12.1.3: hydrogen dehydrogenase (NADP(+)). H2 + NADP(+) = NADPH + H(+)
- EC 1.12.1.4: hydrogenase (NAD(+), ferredoxin). 2 H2 + 2 oxidized [2Fe-2S]-[ferredoxin] + NAD(+) = 2 reduced [2Fe-2S]-[ferredoxin] + NADH + 3 H(+)
- EC 1.12.1.5: hydrogen dehydrogenase [NAD(P)(+)]. (1) H2 + NADP(+) = NADPH + H(+). (2) H2 + NAD(+) = NADH + H(+)
